ASMT
Type: protein
Organism: Homo sapiens
Identifier: P46597
Protein name: Acetylserotonin O-methyltransferase

Curated causal relations that act on it:
1. N-acetylserotonin (small molecule) up-regulates the activity of ASMT by chemical activation.
  Evidence (PMID 22775292; in vitro): Here, we present the X-ray crystal structure of human N-acetyl serotonin methyltransferase (ASMT), the last enzyme of the melatonin biosynthesis pathway. Melatonin synthesis requires serotonin, which is first acetylated by the arylalkylamine N-acetyltransferase (AA-NAT) to produce N-acetyl serotonin (NAS) (Fig. 1A). Then, acetyl serotonin methyltransferase (ASMT, also known as hydroxyindole O-methyltransferase or HIOMT) produces melatonin by transferring a methyl group from the cofactor S-adenosyl-L-methionine (SAM) to NAS.